wingless-type MMTV integration site family, member 6 (WNT6)
Organism: Homo sapiens

Receptors in cell-cell communication lists:
FZD 1-10: listed by Kirouac 2010